NOTCH3 mutation
KEGG variant 4854v1, Homo sapiens
Type: Loss of function
Gene: NOTCH3  neurogenic locus notch homolog protein 3 precursor

[Variations]
- mutations; OmimVar: 600276

[Networks]
- NOTCH signaling (nt06511)

[Diseases]
- Cerebral autosomal dominant arteriopathy with subcortical infarcts and leucoencephalopathy (H00536)
- Cerebral autosomal recessive arteriopathy with subcortical infarcts and leukoencephalopathy (H01757)
- Lateral meningocele syndrome (H01893)
- Infantile myofibromatosis (H01910)

[References]
- Masek J and Andersson ER. The developmental biology of genetic Notch disorders. Development 144:1743-1763 (2017) doi:10.1242/dev.148007
